# Isopentenyl-diphosphate Delta-isomerase 1 (gene IDI1, UniProt Q13907, HMDBP01541, locus 10p15.3); also called IPP isomerase 1, IPPI1, Isopentenyl pyrophosphate isomerase 1

Organism: Homo sapiens
EC: 5.3.3.2
Location: Peroxisome
General function: Involved in isopentenyl-diphosphate delta-isomerase activity
Specific function: Catalyzes the 1,3-allylic rearrangement of the homoallylic substrate isopentenyl (IPP) to its highly electrophilic allylic isomer, dimethylallyl diphosphate (DMAPP).
Domains: NUDIX (PF00293)

## Reactions
Isopentenyl pyrophosphate = Dimethylallylpyrophosphate (experimental data; R01123)

## Associated metabolites
Magnesium; Isopentenyl pyrophosphate; Dimethylallylpyrophosphate

## Pathways
Alendronate Action Pathway (SMP00095); Atorvastatin Action Pathway (SMP00131); Cerivastatin Action Pathway (SMP00111); CHILD Syndrome (SMP00387); Cholesteryl ester storage disease (SMP00508); Chondrodysplasia Punctata II, X Linked Dominant (CDPX2) (SMP00388); Desmosterolosis (SMP00386); dimethylallyl diphosphate biosynthesis; Fluvastatin Action Pathway (SMP00119); Hyper-IgD syndrome (SMP00509); Hypercholesterolemia (SMP00209); Ibandronate Action Pathway (SMP00079); Lovastatin Action Pathway (SMP00099); Lysosomal Acid Lipase Deficiency (Wolman Disease) (SMP00319); Mevalonic aciduria (SMP00510); Pamidronate Action Pathway (SMP00117); Pravastatin Action Pathway (SMP00089); Risedronate Action Pathway (SMP00112); Rosuvastatin Action Pathway (SMP00092); Simvastatin Action Pathway (SMP00082); Smith-Lemli-Opitz Syndrome (SLOS) (SMP00389); Steroid Biosynthesis (SMP00023); Terpenoid backbone biosynthesis (map00900); Wolman disease (SMP00511); Zoledronate Action Pathway (SMP00107)

## Gene Ontology
Biological process: response to stilbenoid; dimethylallyl diphosphate biosynthetic process; isoprenoid biosynthetic process; cholesterol biosynthetic process
Cellular component: peroxisome; mitochondrion; cytosol
Function: isomerase activity; intramolecular oxidoreductase activity; intramolecular oxidoreductase activity, transposing c=c bonds; isopentenyl-diphosphate delta-isomerase activity; catalytic activity; hydrolase activity
Molecular function: isopentenyl-diphosphate delta-isomerase activity; hydrolase activity; manganese ion binding; magnesium ion binding; metal ion binding
Process: metabolic process; lipid metabolic process; cellular lipid metabolic process; isoprenoid metabolic process; isoprenoid biosynthetic process; primary metabolic process

## References
PMID 14702039, PMID 15489334, PMID 19608861, PMID 15164054, PMID 8020941, PMID 8806705, PMID 17250851